TPP regulon
Bacteroides pectinophilus ATCC 43243, RegPrecise 3

Biological process: Thiamine biosynthesis
Effector: Thiamine pyrophosphate
Regulator family: RF00059
Regulog: TPP - Clostridia-3
Regulator type: RNA regulatory element
Size: 2 genes in 1 operons
Method: comparative genomics reconstruction; positions are relative to the first gene's start codon

Regulated operons:
Operon thiC-thiD
  Element: TATACAGAATTTGGG... at -226 (score 65.8)
  thiC (BACPEC_01112): Thiamin biosynthesis protein ThiC
  thiD (BACPEC_01111): Phosphomethylpyrimidine kinase (EC 2.7.4.7)
